3,4-dicarboxyphenylglycine
Mus musculus, Comparative Toxicogenomics Database, MeSH C110733

Interactions in context:
- 3,4-dicarboxyphenylglycine promotes the reaction [Haloperidol results in increased expression of PENK mRNA] (PMID 15215559)
